DYDC2 (DPY30 domain containing 2)
Signalling relations curated in SPIKE. Organism: Homo sapiens.

- Interacts with: NME5 (Y2H) [PMID 17145710]